L-serine:[L-seryl-carrier protein] ligase (AMP-forming)
KEGG reaction R12781

Equation
ATP + L-Serine + Peptidyl-carrier protein <=> AMP + Diphosphate + L-Seryl-[peptidyl-carrier protein]

Compounds
* ATP (C00002, C10H16N5O13P3)
* Diphosphate (C00013, H4P2O7)
* AMP (C00020, C10H14N5O7P)
* L-Serine (C00065, C3H7NO3)
* Peptidyl-carrier protein (C21097, HSR)
* L-Seryl-[peptidyl-carrier protein] (C22390, C3H6NO2SR)

Enzymes
* L-serine---[L-seryl-carrier protein] ligase (EC 6.2.1.72)

Comment
* two-step reaction (see R12779+R12780)

Cross-references
* RHEA: 61707
